Caption: Schematic representation of the fungal metabotypes and altered co-evolutionary insect metabolomes maneuvered during the antagonistic interactions. The scheme of reference metabolic pathways is adapted from the KEGG (Kyoto Encyclopedia of Genes and Genomes) pathway maps.
Paper: Perplexing Metabolomes in Fungal-Insect Trophic Interactions: A Terra Incognita of Mycobiocontrol Mechanisms. Digar Singh, et al. Front Microbiol. 2016;7:1678. PMC5069422, F1
Pathway figure: Schematic representation of the fungal metabotypes and altered co-evolutionary insect metabolomes maneuvered during the antagonistic interactions
